Pathway figure: Cohesin cycle in human cells
Paper: Functional Coupling between DNA Replication and Sister Chromatid Cohesion Establishment. Ana Boavida, et al. Int J Mol Sci. 2021 Mar;22(6):2810. PMC8001024, F1
Text mining of the figure suggests these Homo sapiens genes: SCT, WAPL, ESCO2, ESCO1, CDK1, PLK1

Caption: Cohesin cycle in human cells. The cohesin loader, Scc2-Scc4, and unloader, Pds5-Wapl, promote dynamic association of cohesin to chromatin in telophase and G1. During S phase, Smc3 acetylation and Sororin binding stabilize cohesin association to chromatin. Sister chromatids are entrapped by cohesin rings at the replication forks and cohesion is established. In prophase, cohesin bound to chromosome arms is released by Wapl-Pds5 following phosphorylation of Sororin (“prophase pathway”). In contrast, cohesin bound at the centromeres is protected by Shugoshin (Sgo1) and protein phosphatase 2A (PP2A) against the releasing activity of Wapl. At the metaphase-anaphase transition, Shugosin-PP2A dissociates from cohesin. Thus, in anaphase cohesin can be cleaved by Separase to enable chromosome segregation. Cohesin drawing has been inspired by [] with modifications.
